Pathway figure: Long Non-Coding RNA (lncRNA) in Oral Squamous Cell Carcinoma: Biological Function and Clinical Application
Paper: Long Non-Coding RNA (lncRNA) in Oral Squamous Cell Carcinoma: Biological Function and Clinical Application. Jianfei Tang, et al. Cancers (Basel). 2021 Dec;13(23):5944. PMC8656574, F1
Candidate Homo sapiens genes, from OCR of the figure and alias matching: CEBPA, BCL2, LATS1, H19, FALEC, EZH2, YAP1
Candidate Mus musculus genes, from OCR of the figure and alias matching: Cebpa, Bcl2, Lats1, H19, Ezh2, Yap1

Caption: Long non-coding RNA in OSCC beginning from identification to characterization of their functions and relevant mechanisms. The first step is to acquire samples of primary tumor and normal tissues from OSCC patients, and then RNA sequencing is applied to screen dysregulated lncRNAs. Furthermore, a series oncogenic and tumor-suppressor functions in tumor biological behaviors such as cell cycle, metastasis, angiogenesis, apoptosis, and drug resistance were identified in vitro and in vivo. Mechanistically, lncRNAs regulate OSCC biological behaviors via the following aspects: (a) Epigenetic regulation. For example, FALEC can recruit polycomb complex EZH2 to specific genomic loci, where they methylate H3K27me3 to induce chromatin compaction and affect transcriptional activity. (b) Transcription regulation. For example, NKILA interacts with transcription factors NF-κB to block the action of transcription factors, thus repressing Twist expression. (c) Signaling pathway regulation. LEF1-AS1 interacts with LATS1 protein to inhibit the Hippo signaling pathway, resulting in attenuation of YAP1 phosphorylation (d) ceRNA mechanism/miRNA sponge. For example, H19, acting as a molecular sponge, competitively binds to miR-138, thereby upregulating the level of miR-138 target gene. (e) mRNA stability. For example, CEBPA-AS1 binding to CEBPA mRNA enhances its stability, leading to a gain of target transcripts expression.
